CellML model, repository ModelEngineering/ExplorerSB: Computational Modeling Reveals Key Contributions of KCNQ and hERG Currents to the Malleability of Uterine Action Potentials Underpinning Labor

Publication: PMID 25474527, PMID 21559514

This CellML model is based on a translation of the original C code. The equations are validated using OpenCell and all units are consistent. The model can be run in both OpenCell (version 0.8) and OpenCOR (version 0.4) environments using any of the integration methods. To recreate the published results, for example figure 7 from the original paper, apply a suitable stimulating current and integrate the model for a total 60 sec with a time step of 0.02 ms.
ABSTRACT: The electrical excitability of uterine smooth muscle cells is a key determinant of the contraction of the organ during labor and is manifested by spontaneous, periodic action potentials (APs). Near the end of term, APs vary in shape and size reflecting an ability to change the frequency, duration and amplitude of uterine contractions. A recent mathematical model (PubMed ID: 21559514, CellML model) quantified several ionic features of the electrical excitability in uterine smooth muscle cells. It replicated many of the experimentally recorded uterine AP configurations but its limitations were evident when trying to simulate the long-duration bursting APs characteristic of labor. A computational parameter search suggested that delayed rectifying K+ currents could be a key model component requiring improvement to produce the longer-lasting bursting APs. Of the delayed rectifying K+ currents family it is of interest that KCNQ and hERG channels have been reported to be gestationally regulated in the uterus. These currents exhibit features similar to the broadly defined uterine IK1 of the original mathematical model. We thus formulated new quantitative descriptions for several IKCNQ and IhERG. Incorporation of these currents into the uterine cell model enabled simulations of the long-lasting bursting APs. Moreover, we used this modified model to simulate the effects of different contributions of IKCNQ and IhERG on AP form. Our findings suggest that the alterations in expression of hERG and KCNQ channels can potentially provide a mechanism for fine tuning of AP forms that lends a malleability for changing between plateau-like and long-lasting bursting-type APs as uterine cells prepare for parturition.
The original paper reference is cited below:
Computational modeling reveals key contributions of KCNQ and hERG currents to the malleability of uterine action potentials underpinning labor. Wing-Chiu Tong, Rachel M. Tribe, Roger Smith and Michael J. Taggart, 2014, PLoS One, 9, e114034. PubMed ID: 25474527

Component interface
  values: I_hold = 0 pA per pF, I_test = -0.25 pA per pF, test_start = 1000 msec, test_end = 50000 msec
  Ist = {I_test if time > test_start and time < test_end; otherwise I_hold}
Component environment
  values: time = 0 msec
Component membrane_potential
  values: v = -50.8077 mV
  I_Ca_tot = ical + icat + insca
  I_tot = ina + ih + inaca + inak + ical + icat + icl + iherg + ikcnq1 + ikcnq4 + ikcnq5 + ik1 + ik2 + ika + iBKa + iBKab + insna + insk + insca + ib
  d(v)/dtime = -(I_tot + Ist)
Component Ca_Concentrations
  values: cai = 0.000123556 mM, conversion = 1000 mM to M
  J_Ca_mem = AV * Cm * buff / (zca * frdy) * I_Ca_tot
  jcamem_plot = J_Ca_mem * conversion
  jpmca_plot = jpmca * conversion
  jnaca_plot = jnaca * conversion
  J_tot = J_Ca_mem + jnaca + jpmca
  d(cai)/dtime = -J_tot
Component parameters
  ki = 140
  nai = 4
  cli = 46
  ko = 6
  cao = 2.5
  nao = 130
  clo = 130
  mgo = 0.5
  buff = 0.015
  AV = 4
  zca = 2
  zna = 1
  zk = 1
  R = 8314
  frdy = 96485
  temp = 308
  Cm = 1
  gna = 0
  gcal = 0.6
  ecal = 45
  kmca = 0.001
  gcat = 0.058
  ecat = 42
  gkca = 0.8
  gb = 0
  gk1 = 0.24
  gk2 = 0.032
  gbka = 0.2
  gbkab = 0.1
  gka = 0.16
  gkq1 = 0.0032
  gkq4 = 0.024
  gkq5 = 0.016
  gherg = 0.08
  gcl = 0.1875
  gh = 0.0542
  gns = 0.0123
  PnsK = 1.3
  PnsNa = 0.9
  PnsCa = 0.89
  PnsCs = 1
  gnsCa = 0.5
  gnsNa = 1
  gnsK = 1.19
  gnsCs = 1.6
  ginak = 1.7
  nakKmko = 2
  nakKmnai = 22
  PK = 1
  PNa = 0.35
  Jpmca = 3.5e-07
  Kmpmca = 0.0005
  npmca = 2
  Jnaca = 3.5e-06
  Kmallo = 0.0003
  nallo = 4
  ksat = 0.27
  xgamma = 0.35
  Kmnai = 30
  Kmcai = 0.007
  Kmnao = 87.5
  Kmcao = 1.3
  Fmax = 3
  FKm = 161.301
  Fn = 3.60205
  vFRT = v * frdy / (R * temp)
  ena = R * temp / frdy * ln(nao / nai)
  ek = R * temp / frdy * ln(ko / ki)
  eh = R * temp / frdy * ln((ko + PNa / PK * nao) / (ki + PNa / PK * nai))
  ecl = R * temp / frdy * ln(cli / clo)
  enscc = R * temp / frdy * ln((PnsK * ko + PnsNa * nao + 4 * PnsCa * cao / (1 + exp(vFRT))) / (PnsK * ki + PnsNa * nai + 4 * PnsCa * cai / (1 + exp(vFRT))))
Component Ca_dependent_Force
  values: conversion = 1e-06 nM to mM, w = 0.27683
  wss = 1 / (1 + (FKm * conversion / cai)^Fn)
  wtc = 4000 * (0.234845 + (1 - 0.234845) / (1 + (cai / (FKm * conversion))^Fn))
  Force = Fmax * (w - 0.2345)
  d(w)/dtime = (wss - w) / wtc
Component I_Na
  values: m = 0.166999, h = 0.315608
  mss = 1 / (1 + exp((-(v + 35.9584)) / 9.24013))
  hss = 1 / (1 + exp((v + 57) / 8))
  mtc = 0.25 + 7 / (1 + exp((v + 38) / 10))
  htc = 0.9 + 1002.85 / (1 + ((v + 47.5) / 1.5)^2)
  ina = gna * m * m * m * h * (v - ena)
  d(m)/dtime = (mss - m) / mtc
  d(h)/dtime = (hss - h) / htc
Component I_CaL
  values: d = 0.0160575, f1 = 0.861723, f2 = 0.861723
  fca = 1 / (1 + (cai / kmca)^4)
  dss = 1 / (1 + exp((-(v + 22)) / 7))
  fss = 1 / (1 + exp((v + 38) / 7))
  dtc = 2.29 + 5.7 / (1 + ((v + 29.97) / 9)^2)
  f1tc = 12
  f2tc = 90.9699 * (1 - 1 / ((1 + exp((v + 13.9629) / 45.3782)) * (1 + exp((-(v + 9.49866)) / 3.3945))))
  ical = gcal * fca * d * d * (0.8 * f1 + 0.2 * f2) * (v - ecal)
  d(d)/dtime = (dss - d) / dtc
  d(f1)/dtime = (fss - f1) / f1tc
  d(f2)/dtime = (fss - f2) / f2tc
Component I_CaT
  values: b = 0.58574, g = 0.0281752
  bss = 1 / (1 + exp((-(v + 54.23)) / 9.88))
  gss = 0.02 + 0.98 / (1 + exp((v + 72.978) / 4.64))
  btc = 0.45 + 3.9 / (1 + ((v + 66) / 26)^2)
  gtc = 150 * (1 - 1 / ((1 + exp((v - 417.43) / 203.18)) * (1 + exp((-(v + 61.11)) / 8.07))))
  icat = gcat * b * b * g * (v - ecat)
  d(b)/dtime = (bss - b) / btc
  d(g)/dtime = (gss - g) / gtc
Component I_b
  ib = gb * (v - ek)
Component I_HERG
  values: hn1 = 0.02499, hn2 = 0.02499, hs = 0.529214
  hnss = 1 / (1 + exp((-(v + 16)) / 9.5))
  hsss = 1 / (1 + exp((v + 48) / 24))
  hn1tc = 46.0999 + 1685.76 / ((1 + exp((-(v + 40.8489)) / 13.7802)) * (1 + exp((v + 20.6372) / 15.1113)))
  hn2tc = 475.667 + 16321.6 / ((1 + exp((-(v + 41.8328)) / 6.96673)) * (1 + exp((v + 23.2432) / 21.2949)))
  hstc = 19.7864 / (1 + ((v + 20.7136) / 44.2868)^2) - 0.378843
  iherg = gherg * (0.8 * hn1 + 0.2 * hn2) * hs * (v - ek)
  d(hn1)/dtime = (hnss - hn1) / hn1tc
  d(hn2)/dtime = (hnss - hn2) / hn2tc
  d(hs)/dtime = (hsss - hs) / hstc
Component I_KCNQ1
  values: nq1f = 0.0904368, nq1s = 0.0904368, wq1 = 0.923051, sq1 = 0.742674
  nq1ss = 1 / (1 + exp((-(v + 22)) / 12.48))
  wq1ss = 0.49 + 0.51 / (1 + exp((v + 1.084) / 28.78))
  sq1ss = 0.34 + 0.66 / (1 + exp((v + 45.3) / 12.3))
  nq1ftc = 395.3 / (1 + ((v + 38.1) / 33.59)^2)
  nq1stc = 5503 + 5345.4 / (1 + 10^((-23.9 - v) * (-0.02827))) - 4590.6 / (1 + 10^((v + 14.15) * (-0.0357)))
  wq1tc = 5.44 + 29.2 / (1 + ((v + 48.09) / 48.83)^2)
  sq1tc = 50000
  ikcnq1 = gkq1 * (0.3 * nq1f + 0.7 * nq1s) * wq1 * sq1 * (v - ek)
  d(nq1f)/dtime = (nq1ss - nq1f) / nq1ftc
  d(nq1s)/dtime = (nq1ss - nq1s) / nq1stc
  d(wq1)/dtime = (wq1ss - wq1) / wq1tc
  d(sq1)/dtime = (sq1ss - sq1) / sq1tc
Component I_KCNQ4
  values: nq4 = 0.10811, sq4 = 0.628062
  nq4ss = 1 / (1 + exp((-(v + 15.04)) / 16.95))
  sq4ss = 0.4058 / (1 + exp((v + 86.84) / 15.05)) + 0.5942 / (1 + exp((v - 70.13) / 13.37))
  nq4tc = 10 + 895.9 / (1 + exp((-18.01 - v) / 31.04))
  sq4tc = 1077 + 185845 / (1 + ((v - 39.44) / 7.344)^2)
  ikcnq4 = gkq4 * nq4 * sq4 * (v - ek)
  d(nq4)/dtime = (nq4ss - nq4) / nq4tc
  d(sq4)/dtime = (sq4ss - sq4) / sq4tc
Component I_KCNQ5
  values: nq5f = 0.261889, nq5s = 0.261889, wq5 = 0.923051, sq5 = 0.628062
  nq5ss = 1 / (1 + exp((-(v + 36.55)) / 13.76))
  wq5ss = 0.49 + 0.51 / (1 + exp((v + 1.084) / 28.78))
  sq5ss = 0.4058 / (1 + exp((v + 86.84) / 15.05)) + 0.5942 / (1 + exp((v - 70.13) / 13.37))
  nq5ftc = 37.51 + 539 / (1 + ((v + 40.24) / 17.72)^2)
  nq5stc = 1000
  wq5tc = 5.44 + 29.2 / (1 + ((v + 48.09) / 48.83)^2)
  sq5tc = 1077 + 185845 / (1 + ((v - 39.44) / 7.344)^2)
  ikcnq5 = gkq5 * (0.2 * nq5f + 0.8 * nq5s) * wq5 * sq5 * (v - ek)
  d(nq5f)/dtime = (nq5ss - nq5f) / nq5ftc
  d(nq5s)/dtime = (nq5ss - nq5s) / nq5stc
  d(wq5)/dtime = (wq5ss - wq5) / wq5tc
  d(sq5)/dtime = (sq5ss - sq5) / sq5tc
Component I_K1
  values: q = 0.225602, r1 = 0.126167, r2 = 0.126167
  qss = 0.978613 / (1 + exp((-(v + 18.6736)) / 26.6606))
  rss = 1 / (1 + exp((v + 63) / 6.3))
  qtc = 500 / (1 + ((v + 60.71) / 15.79)^2)
  r1tc = 5000 / (1 + ((v + 62.7133) / 35.8611)^2)
  r2tc = 30000 + 220000 / (1 + exp((v + 22) / 4))
  ik1 = gk1 * q * q * (0.38 * r1 + 0.63 * r2) * (v - ek)
  d(q)/dtime = (qss - q) / qtc
  d(r1)/dtime = (rss - r1) / r1tc
  d(r2)/dtime = (rss - r2) / r2tc
Component I_K2
  values: p = 0.135875, k1 = 0.994483, k2 = 0.994483
  pss = 0.948 / (1 + exp((-(v + 17.91)) / 18.4))
  kss = 1 / (1 + exp((v + 21.2) / 5.7))
  ptc = 100 / (1 + ((v + 64.1) / 28.67)^2)
  k1tc = 1000000 * (1 - 1 / ((1 + exp((v - 315) / 50)) * (1 + exp((-(v + 74.9)) / 8))))
  k2tc = 2500000 * (1 - 1 / ((1 + exp((v - 132.868) / 25.3992)) * (1 + exp((-(v + 24.9203)) / 2.67915))))
  ik2 = gk2 * p * p * (0.75 * k1 + 0.25 * k2) * (v - ek)
  d(p)/dtime = (pss - p) / ptc
  d(k1)/dtime = (kss - k1) / k1tc
  d(k2)/dtime = (kss - k2) / k2tc
Component I_Ka
  values: s = 0.0456227, x = 0.0616279
  sss = 1 / (1 + exp((-(v + 27.79)) / 7.57))
  xss = 0.02 + 0.98 / (1 + exp((v + 69.5) / 6))
  stc = 17 / (1 + ((v + 20.5232) / 35)^2)
  xtc = 7.5 + 10 / (1 + ((v + 34.1765) / 120)^2)
  ika = gka * s * x * (v - ek)
  d(s)/dtime = (sss - s) / stc
  d(x)/dtime = (xss - x) / xtc
Component I_BKa
  values: conversion = 1000 mM to M, xa = 0.000357512
  xass_z = (-0.749234) / (1 + ((cai * conversion - 0.0630535) / 0.161942)^2) + 8.38384 / (1 + ((cai * conversion + 1538.29) / 739.057)^2)
  xass_vh = 5011.47 / (1 + ((cai * conversion + 0.237503) / 0.000239278)^0.42291) - 37.5137
  xass = 1 / (1 + exp((-xass_z) * frdy * (v - xass_vh) / (R * temp)))
  xatc = 2.40914 / (1 + ((v - 158.779) / (-52.1497))^2)
  iBKa = gkca * gbka * xa * (v - ek)
  d(xa)/dtime = (xass - xa) / xatc
Component I_BKab
  values: conversion = 1000 mM to M, xab = 0.00267393
  xabss_z = (-0.681249) / (1 + ((cai * conversion - 0.218988) / 0.428335)^2) + 1.40001 / (1 + ((cai * conversion + 228.71) / 684.946)^2)
  xabss_vh = 8540.23 / (1 + ((cai * conversion + 0.401189) / 0.00399115)^0.668054) - 109.275
  xabss = 1 / (1 + exp((-xabss_z) * frdy * (v - xabss_vh) / (R * temp)))
  xabtc = 13.8049 / (1 + ((v - 153.019) / 66.4952)^2)
  iBKab = gkca * gbkab * xab * (v - ek)
  d(xab)/dtime = (xabss - xab) / xabtc
Component I_h
  values: y = 0.00182159
  yss = 1 / (1 + exp((v + 105.39) / 8.6553))
  ya = 3.5e-06 * exp((-0.0497) * v)
  yb = 0.04003 * exp(0.05211 * v)
  ytc = 1 / (ya + yb)
  ih = gh * y * (v - eh)
  d(y)/dtime = (yss - y) / ytc
Component I_Cl
  values: c = 0.000669509
  K1cl = 0.0006 * exp(2.53 * vFRT)
  K2cl = 0.1 * exp((-5) * vFRT)
  css = 1 / (1 + K2cl * ((K1cl / cai)^2 + K1cl / cai + 1))
  ctc = -160 + 210 / (1 + exp((v + 4.56) / 11.62)) + 170 / (1 + exp((-(v + 25.5)) / 11.62))
  icl = gcl * c * (v - ecl)
  d(c)/dtime = (css - c) / ctc
Component I_ns
  values: tinyamount = 1e-08 mM
  fmg = 0.108043 + 0.903902 / (1 + (mgo / 0.281007)^1.29834)
  gs_nao = 1 / 0.0123 * 0.03 / (1 + (150 / (nao + tinyamount))^2)
  gs_ko = 1 / 0.0123 * 0.03 / (1 + (150 / (ko + tinyamount))^2)
  gs_cao = 1 / 0.000525 * 0.03 / (1 + (150 / (cao + tinyamount))^2)
  insca = fmg * gs_cao * gnsCa * gns * (v - enscc)
  insna = fmg * gs_nao * gnsNa * gns * (v - enscc)
  insk = fmg * gs_ko * gnsK * gns * (v - enscc)
Component I_NaK
  fnak = 1 / (1 + 0.1245 * exp((-0.1) * vFRT) + 0.00219 * exp(nao / 49.71) * exp((-1.9) * vFRT))
  knak = 1 / (1 + (nakKmko / ko)^1.5)
  nnak = 1 / (1 + (nakKmnai / nai)^2)
  inak = ginak * knak * nnak * fnak
Component I_NaCa
  values: inaca_sign = -1
  inaca = 0.5 * zca * frdy / (AV * Cm * buff) * inaca_sign * jnaca
Component J_NaCa
  values: jnaca_sign = -1
  f1naca = exp((xgamma - 1) * vFRT)
  f2naca = exp(xgamma * vFRT)
  fallo = 1 / (1 + (Kmallo / cai)^nallo)
  naca_Eup = nai^3 * cao * f2naca - nao^3 * cai * f1naca
  naca_Ed1 = 1 + ksat * f1naca
  naca_Ed2 = Kmcao * nai^3 + Kmnao^3 * cai + Kmnai^3 * cao * (1 + cai / Kmcai)
  naca_Ed3 = cao * nai^3 + nao^3 * cai + nao^3 * Kmcai * (1 + (nai / Kmnai)^3)
  jnaca = jnaca_sign * Jnaca * fallo * naca_Eup / (naca_Ed1 * (naca_Ed2 + naca_Ed3))
Component J_PMCA
  jpmca = Jpmca / (1 + (Kmpmca / cai)^npmca)